Organism: Homo sapiens
Source: CORUM
Cell line: HEK293 cells
Purification: coimmunoprecipitation; western blot; flag tag
Reference: PMID 36662618

Subunits (2):
- FBXL2 (F-box and leucine rich repeat protein 2): F-box/LRR-repeat protein 2
- PDE6D (phosphodiesterase 6D): Retinal rod rhodopsin-sensitive cGMP 3',5'-cyclic phosphodiesterase subunit delta

Complex: FBXL2-PDE6D complex
Lipid-modified-FBXL2 in complex with PDE6D regulates subcellular distribution. Perturbing FBXL2-PDE6D equilibrium disrupts delivery of FBXL2 to all membrane compartments, whereas depalmitoylated FBXL2 is enriched at the endoplasmic reticulum (ER) (PMID: 36662618).
Functions: 3',5'-cyclic-GMP phosphodiesterase activity; cellular localization
Drugs: Dipyridamole is a PDE6 photoreceptor inhibitor (PMID: 2555675).
